Target: INA
Organism: Homo sapiens
Identifier: Q16352
Protein name: Alpha-internexin

Regulation collected from pathway and interaction resources:
1. ATM (Serine-protein kinase ATM) acts on INA [SPIKE; PMID 17525332]
2. ESR1 (Estrogen receptor) activates INA [SPIKE; PMID 14605097]
3. POU4F1 (POU domain, class 4, transcription factor 1) induces transcription of INA [ExTRI, GEREDB, GOA; PMID 10329733, 7852360, 8713067]
4. AR (Androgen receptor) regulates transcription of INA [HTRIdb; PMID 20610535]
5. REST (RE1-silencing transcription factor) represses transcription of INA [ENCODE-proximal, ExTRI, NTNU.Curated, Pavlidis2021, ReMap, DoRothEA confidence D; PMID 19457133]
6. Binding partners, no direction known: STAU1 [HPRD, InnateDB, SPIKE; PMID 15121898, 16049941]

Intercellular roles and location: ecm, extracellular, intracellular